Kinetic measurements of one enzymatic reaction
Homo sapiens: unspecific monooxygenase (EC 1.14.14.1), CYP1A2 (P05177). Source: Roles of cytochromes P450 1A2 and 3A4 in the oxidation of estradiol and estrone in human liver microsomes (PMID 9625734).
  - forward direction; tissue liver
Homo sapiens: unspecific monooxygenase (EC 1.14.14.1), CYP3A4 (P08684). Source: Roles of cytochromes P450 1A2 and 3A4 in the oxidation of estradiol and estrone in human liver microsomes (PMID 9625734).
  - forward direction; tissue liver

Reaction: H+ + NADPH + O2 + Estradiol-17beta <-> H2O + NADP+ + Estriol (SABIO-RK)